An enzyme

Reaction
- The recombinant human enzyme hydrolyses synthetic endopeptidase substrates including Z-Phe-Arg-NHMec and Z-Arg-Arg-NHMec

This enzyme is cathepsin O.
EC 3.4.22.42
Class: Hydrolases > Acting on peptide bonds (peptidases) > Cysteine endopeptidases

Comment
- Cathepsin O is a lysosomal cysteine peptidase of family C1 (papain family). The recombinant human enzyme is catalytically active at pH 6.0 and is inhibited by compound E-64. Cathepsin O is ubiquitously expressed in human tissues and the human gene locus is 4q31-32

Orthologs
- cathepsin O (CTSO, K01374): human CTSO

History
- EC 3.4.22.42 created 2000

References
- Santamaria I et al. Genomic structure and chromosomal localization of the human cathepsin O gene (CTSO). Genomics 53:231-4 (1998) PMID:9790772
- Velasco G et al. Human cathepsin O. Molecular cloning from a breast carcinoma, production of the active enzyme in Escherichia coli, and expression analysis in human tissues. J Biol Chem 269:27136-42 (1994) PMID:7929457
